L-lysine biosynthesis via DAP pathway in Nicotiana tabacum (Common tobacco)

Class: Amino-acid biosynthesis

Sub-pathway: (S)-tetrahydrodipicolinate from L-aspartate
Step 3 of 4: 4-hydroxy-tetrahydrodipicolinate synthase, chloroplastic, gene DHPS1, UniProt Q42948, EC 4.3.3.7
  L-aspartate 4-semialdehyde + pyruvate = (2S,4S)-4-hydroxy-2,3,4,5-tetrahydrodipicolinate + H2O + H(+) [RHEA:34171]
  Location: Plastid, chloroplast
